A lipid-related gene of Macaca mulatta (LIPID MAPS Proteome Database).

Together, these records describe ABCA4, retinal-specific ATP-binding cassette transporter-like (Macaca mulatta).